# GDP/UDP-N,N'-diacetylbacillosamine 2-epimerase (hydrolysing)
KEGG ortholog K18429
Symbol: legG, neuC2
EC: 3.2.1.184

## Reactions catalysed
  UDP-N,N'-diacetylbacillosamine + H2O <=> UDP + 2,4-Diacetamido-2,4,6-trideoxy-D-mannopyranose (R10187)

## Pathways
  O-Antigen nucleotide sugar biosynthesis (map00541)
  Metabolic pathways (map01100)
  Biosynthesis of nucleotide sugars (map01250)

## Modules
  CMP-Leg5Ac7Ac biosynthesis, UDP-BacNAc4NAc => CMP-Leg5Ac7Ac (M01011)

## Functional classification
  Enzymes > 3. Hydrolases > 3.2  Glycosylases > 3.2.1  Glycosidases, i.e. enzymes that hydrolyse O- and S-glycosyl compounds > 3.2.1.184  UDP-N,N'-diacetylbacillosamine 2-epimerase (hydrolysing)

## Cross-references
  COG: COG0381

## References
  Schoenhofen IC et al. The CMP-legionaminic acid pathway in Campylobacter: biosynthesis involving novel GDP-linked precursors. Glycobiology 19:715-25 (2009) doi:10.1093/glycob/cwp039
  Glaze PA et al. Biosynthesis of CMP-N,N'-diacetyllegionaminic acid from UDP-N,N'-diacetylbacillosamine in Legionella pneumophila. Biochemistry 47:3272-82 (2008) doi:10.1021/bi702364s
